Automatic matches of the figure's words to Homo sapiens gene names (unchecked): USP5, USP19, ATF6, USP14, EIF2A, YOD1, UBL4A, ATF4, USP13, BAP1, BNIP1, RNF183, RNF186

Caption: The functional roles of E3 ubiquitin ligases (blue) and DUBs (pink) in the ER stress and ERAD signaling pathway. Once the unfolded protein is overloaded, the three signaling sensor proteins PERK (blue), IRE1 (green), and ATF6 (orange) that reside on the ER membrane are activated, and the activated PERK phosphorylates the eukaryotic translation initiation factor 2α (eIF2α), inhibiting global translation, reducing ER protein-load while also increasing transcription factor ATF4. Activated IRE1 triggers XBP1 mRNA splicing to initiate the synthesis of the transcription factor XBP1. It also enhances mRNA degradation, reduces the total protein content of the ER, and activates JNK and other cellular pathways. ATF6 is translocated into Golgi in response to ER stress and is cleaved to release the transcription factor ATF6f. These transcription factors, in turn, initiate a cascade of signals that relieve ER stress and restore homeostasis or induce cell death pathways. At the same time, the misfolded protein is reverse-transported to the cytoplasm with the assistance of the ERAD complex and the P97/VCP (valosin-containing protein) complex to complete the proteasome degradation. (a) The ubiquitination of IRE1α by mitochondrial ubiquitin ligase (MITOL) and carboxy-terminus of Hsc70-interacting protein (CHIP) inhibits its kinase activity, allowing for the suppression of ER stress. (b) BI-1 can interact with IRE1α and regulate its endonuclease activity. However, BI-1 is degraded by ubiquitination by bifunctional apoptosis regulator (BAR), leading to the release of the inhibitory effect of IRE1α, thereby promoting ER stress. (c) CHOP is violently induced when ER stress occurs, and overexpression of CHOP can lead to cell apoptosis. CHOP is ubiquitinated by Parkin to promote its degradation, which prevents ER stress-induced cell death. (d) Bcl-xL is an antiapoptotic protein and belongs to one of the Bcl-2 family members. RNF183 protein increases during ER stress occurs and ubiquitinates Bcl-xL to promote its degradation, leading to increased ER stress-induced apoptosis. (e) HERP (homocysteine-induced endoplasmic reticulum protein) is a negative regulator of ER stress, and it can protect cells from apoptosis mediated by ER stress. GP78 can interact with HERP, causing HERP to be ubiquitinated and degraded, thereby starting the process of ER stress recovery. (f) Bnip1 is a proapoptotic protein. RNF186 overexpression promotes Bnip1 ubiquitination and transfer to mitochondria but does not affect its protein level. Poly-ubiquitinated BNip1 amplifies RNF186-induced apoptosis signaling of ER stress. (g) HRD1 expression is upregulated by ER stress, and HRD1 rescues cells from ER stress-induced apoptosis. (h) Sel1L-HRD1 protein complex can recognize, ubiquitinate IRE1α, and mediate its degradation, restraining IRE1α signaling and reduces IRE1α-associated inflammation. (i) HERP also plays a vital role in maintaining calcium homeostasis during ER stress. POSH ubiquitinates HERP and promotes the redistribution of HERP from TGN to the ER, thereby regulating calcium homeostasis by increasing the level of HERP in the ER. (j) GP78 protects against ER stress in zebrafish liver, but the specific protective mechanism is not yet clear. (k) USP13 stabilizes UBL4A by deubiquitination, which is a functional component of ERAD, thus allowing proteasome degradation to proceed normally. (l) USP19 blocks the degradation of TCRa and other ERAD substrates through deubiquitination. (m) In addition, USP19 can deubiquitinate HRD1, which plays a key role in ERAD, and USP19 promotes ERAD by stabilizing HRD1. (n) YOD1 eliminates the Ub chains attached to substrates such as RI332 through deubiquitination and promotes the reverse translocation of substrates from the ER to the cytoplasm. (o) USP14 binds to IRE1 and inhibits its phosphorylation, thereby blocking IRE1-mediated cell death. (p) BAP1 directly binds to promoters of CHOP and inhibits the unfolded protein response (UPR) and associated apoptotic pathways by reducing its transcription. (q) ORP8 is a lipid transfer protein anchored to the ER, which can be deubiquitinated by USP5, causing disturbance of phospholipid transport and resulting in ER stress. (r) USP19 can inhibit the UPR and downregulate the expression of CHOP, but its specific target is unclear.
Paper: The Roles of the Ubiquitin–Proteasome System in the Endoplasmic Reticulum Stress Pathway. Junyan Qu, et al. Int J Mol Sci. 2021 Feb;22(4):1526. PMC7913544, F2
Pathway figure: Functional roles of E3 ubiquitin ligases (blue) and DUBs (pink) in the ER stress and ERAD signaling pathway
